# Toluene degradation
KEGG reference pathway map00623
Class: Metabolism > Xenobiotics biodegradation and metabolism

## Toluene degradation, anaerobic, toluene => benzoyl-CoA (module M00418)
(1) Toluene => Benzylsuccinate. Reaction R05598: Toluene + Fumarate <=> Benzylsuccinate [EC 4.1.99.11]. Catalysed by benzylsuccinate synthase alpha subunit (bssA, K07540).
(2) Benzylsuccinate => Benzylsuccinyl-CoA. Reaction R05588: Benzylsuccinate + Succinyl-CoA <=> Benzylsuccinyl-CoA + Succinate [EC 2.8.3.15]. Catalysed by benzylsuccinate CoA-transferase BbsE subunit (bbsE, K07543); benzylsuccinate CoA-transferase BbsF subunit (bbsF, K07544).
(3) Benzylsuccinyl-CoA => E-Phenylitaconyl-CoA. Reaction R05584: Benzylsuccinyl-CoA + 2 Electron-transferring flavoprotein <=> E-Phenylitaconyl-CoA + 2 Reduced electron-transferring flavoprotein [EC 1.3.8.3]. Catalysed by (R)-benzylsuccinyl-CoA dehydrogenase (bbsG, K07545).
(4) E-Phenylitaconyl-CoA => (2S)-[(R)-Hydroxy(phenyl)methyl]succinyl-CoA. Reaction R05599: E-Phenylitaconyl-CoA + H2O <=> (2S)-[(R)-Hydroxy(phenyl)methyl]succinyl-CoA [EC 4.2.1.180, 4.2.1.-]. Catalysed by (E)-benzylidenesuccinyl-CoA hydratase (bbsH, K07546).
(5) (2S)-[(R)-Hydroxy(phenyl)methyl]succinyl-CoA => (S)-2-Benzoylsuccinyl-CoA. Reaction R05575: (2S)-[(R)-Hydroxy(phenyl)methyl]succinyl-CoA + NAD+ <=> (S)-2-Benzoylsuccinyl-CoA + NADH + H+ [EC 1.1.1.429]. Catalysed by (2S)-[(R)-hydroxy(phenyl)methyl]-succinyl-CoA dehydrogenase BbsC subunit (bbsC, K07547); (2S)-[(R)-hydroxy(phenyl)methyl]-succinyl-CoA dehydrogenase BbsD subunit (bbsD, K07548).
(6) (S)-2-Benzoylsuccinyl-CoA => Benzoyl-CoA. Reaction R05587: (S)-2-Benzoylsuccinyl-CoA + CoA <=> Benzoyl-CoA + Succinyl-CoA [EC 2.3.1.310, 2.3.1.-]. Catalysed by benzoylsuccinyl-CoA thiolase BbsA subunit (bbsA, K07549); benzoylsuccinyl-CoA thiolase BbsB subunit (bbsB, K07550).

## Toluene degradation, toluene => benzoate (module M00538)
(1) Toluene => Benzyl alcohol. Reaction R02550: Benzyl alcohol + 2 Oxidized ferredoxin + H2O <=> Toluene + Oxygen + 2 Reduced ferredoxin + 2 H+ [EC 1.14.15.26, 1.14.13.-]. Catalysed by toluene methyl-monooxygenase (xylM, K15757); toluene methyl-monooxygenase electron transfer component (xylA, K15758); toluene monooxygenase system protein A (tmoA, tbuA1, K15760); toluene monooxygenase system protein B (tmoB, tbuU, K15761); toluene monooxygenase system ferredoxin subunit (tmoC, tbuB, K15762); toluene monooxygenase system protein D (tmoD, tbuV, K15763); toluene monooxygenase system protein E (tmoE, tbuA2, K15764); toluene monooxygenase electron transfer component (tmoF, tbuC, K15765).
(2) Benzyl alcohol => Benzaldehyde. Reaction R01763: Benzyl alcohol + NAD+ <=> Benzaldehyde + NADH + H+ [EC 1.1.1.90]. Catalysed by aryl-alcohol dehydrogenase (K00055).
(3) Benzaldehyde => Benzoate. Reaction R01419: Benzaldehyde + NAD+ + H2O <=> Benzoate + NADH + H+ [EC 1.2.1.28]. Catalysed by benzaldehyde dehydrogenase (NAD) (xylC, K00141).

## Further reactions
  Toluene => Toluene-cis-dihydrodiol. Reaction R03559: Toluene + Oxygen + NADH + H+ <=> Toluene-cis-dihydrodiol + NAD+ [EC 1.14.12.11]. Catalysed by benzene/toluene/chlorobenzene dioxygenase subunit alpha (todC1, bedC1, K03268); benzene/toluene/chlorobenzene dioxygenase subunit beta (todC2, bedC2, K16268); benzene/toluene/chlorobenzene dioxygenase ferredoxin component (todB, tcbAc, K18089); benzene/toluene/chlorobenzene dioxygenase ferredoxin reductase component (todA, tcbAd, K18090).
  Toluene-cis-dihydrodiol => 2,3-Dihydroxytoluene. Reaction R04088: Toluene-cis-dihydrodiol + NAD+ <=> 2,3-Dihydroxytoluene + NADH + H+ [EC 1.3.1.19]. Catalysed by cis-1,2-dihydrobenzene-1,2-diol/chlorobenzene dihydrodiol dehydrogenase (todD, tcbB, K16269).
  Toluene => o-Cresol. Reaction R03560: Toluene + Oxygen + NADH + H+ <=> o-Cresol + NAD+ + H2O [EC 1.14.13.243]. Catalysed by phenol/toluene 2-monooxygenase (NADH) P3/A3 (dmpN, poxD, K16242); phenol/toluene 2-monooxygenase (NADH) P1/A1 (dmpL, poxB, K16243); phenol/toluene 2-monooxygenase (NADH) P2/A2 (dmpM, poxC, K16244); phenol/toluene 2-monooxygenase (NADH) P4/A4 (dmpO, poxE, K16245); phenol/toluene 2-monooxygenase (NADH) P5/A5 (dmpP, poxF, K16246); phenol/toluene 2-monooxygenase (NADH) P0/A0 (dmpK, poxA, K16249).
  o-Cresol => 2,3-Dihydroxytoluene. Reaction R03608: o-Cresol + Oxygen + NADH + H+ <=> 2,3-Dihydroxytoluene + NAD+ + H2O [EC 1.14.13.243]. Catalysed by phenol/toluene 2-monooxygenase (NADH) P3/A3 (dmpN, poxD, K16242); phenol/toluene 2-monooxygenase (NADH) P1/A1 (dmpL, poxB, K16243); phenol/toluene 2-monooxygenase (NADH) P2/A2 (dmpM, poxC, K16244); phenol/toluene 2-monooxygenase (NADH) P4/A4 (dmpO, poxE, K16245); phenol/toluene 2-monooxygenase (NADH) P5/A5 (dmpP, poxF, K16246); phenol/toluene 2-monooxygenase (NADH) P0/A0 (dmpK, poxA, K16249).
  Toluene => 3-Cresol. Reaction R03562: Toluene + Oxygen + NADPH + H+ <=> 3-Cresol + NADP+ + H2O [EC 1.14.13.-]. Catalysed by toluene monooxygenase system protein A (tmoA, tbuA1, K15760); toluene monooxygenase system protein B (tmoB, tbuU, K15761); toluene monooxygenase system ferredoxin subunit (tmoC, tbuB, K15762); toluene monooxygenase system protein D (tmoD, tbuV, K15763); toluene monooxygenase system protein E (tmoE, tbuA2, K15764); toluene monooxygenase electron transfer component (tmoF, tbuC, K15765).
  3-Cresol => 2,3-Dihydroxytoluene. Reaction R03566: 3-Cresol + Oxygen + NADPH + H+ <=> 2,3-Dihydroxytoluene + NADP+ + H2O [EC 1.14.13.7]. Catalysed by phenol 2-monooxygenase (NADPH) (K03380).
  3-Cresol => 3-Hydroxybenzyl alcohol. Reaction R07665: 3-Cresol + Oxygen + NADH + H+ <=> 3-Hydroxybenzyl alcohol + NAD+ + H2O [EC 1.14.13.-].
  3-Hydroxybenzyl alcohol => 3-Hydroxybenzaldehyde. Reaction R04136: 3-Hydroxybenzyl alcohol + NADP+ <=> 3-Hydroxybenzaldehyde + NADPH + H+ [EC 1.1.1.97]. Enzyme: 3-hydroxybenzyl-alcohol dehydrogenase.
  3-Hydroxybenzaldehyde => 3-Hydroxybenzoate. Reaction R07666: 3-Hydroxybenzaldehyde + NADP+ + H2O <=> 3-Hydroxybenzoate + NADPH + H+ [EC 1.2.1.7]. Enzyme: benzaldehyde dehydrogenase (NADP+).
  3-Hydroxybenzaldehyde => 3-Hydroxybenzoate. Reaction R07667: 3-Hydroxybenzaldehyde + NAD+ + H2O <=> 3-Hydroxybenzoate + NADH + H+ [EC 1.2.1.28, 1.2.1.64]. Catalysed by benzaldehyde dehydrogenase (NAD) (xylC, K00141).
  Toluene => 4-Cresol. Reaction R05666: Toluene + NADH + H+ + Oxygen <=> 4-Cresol + NAD+ + H2O [EC 1.14.13.236]. Catalysed by toluene monooxygenase system protein A (tmoA, tbuA1, K15760); toluene monooxygenase system protein B (tmoB, tbuU, K15761); toluene monooxygenase system ferredoxin subunit (tmoC, tbuB, K15762); toluene monooxygenase system protein D (tmoD, tbuV, K15763); toluene monooxygenase system protein E (tmoE, tbuA2, K15764); toluene monooxygenase electron transfer component (tmoF, tbuC, K15765).
  4-Cresol => 4-Hydroxybenzaldehyde. Reaction R02675: 4-Cresol + 4 Oxidized azurin + H2O <=> 4-Hydroxybenzaldehyde + 4 Reduced azurin + 4 H+ [EC 1.17.9.1]. Catalysed by 4-cresol dehydrogenase (hydroxylating) flavoprotein subunit (pchF, K05797); 4-cresol dehydrogenase (hydroxylating) cytochrome subunit (pchC, K20200).
  4-Hydroxybenzaldehyde => 4-Hydroxybenzoate. Reaction R01293: 4-Hydroxybenzaldehyde + NAD+ + H2O <=> 4-Hydroxybenzoate + NADH + H+ [EC 1.2.1.28, 1.2.1.64]. Catalysed by benzaldehyde dehydrogenase (NAD) (xylC, K00141).
  4-Hydroxybenzaldehyde => 4-Hydroxybenzoate. Reaction R01294: 4-Hydroxybenzaldehyde + NADP+ + H2O <=> 4-Hydroxybenzoate + NADPH + H+ [EC 1.2.1.7, 1.2.1.96]. Catalysed by 4-hydroxybenzaldehyde dehydrogenase (NADP+) (pchA, K20199).
  Benzaldehyde => Benzoate. Reaction R01420: Benzaldehyde + NADP+ + H2O <=> Benzoate + NADPH + H+ [EC 1.2.1.7]. Enzyme: benzaldehyde dehydrogenase (NADP+).
  Toluene-4-sulfonate => 4-Sulfobenzyl alcohol. Reaction R05281: Toluene-4-sulfonate + Oxygen + NADH + H+ <=> 4-Sulfobenzyl alcohol + NAD+ + H2O [EC 1.14.13.-]. Catalysed by p-toluenesulfonate methyl-monooxygenase oxygenase component TsaM (tsaM, K15768); p-toluenesulfonate methyl-monooxygenase reductase component TsaB (tsaB, K15769).
  4-Sulfobenzyl alcohol => 4-Sulfobenzaldehyde. Reaction R05271: 4-Sulfobenzyl alcohol + NAD+ <=> 4-Sulfobenzaldehyde + NADH + H+ [EC 1.1.1.257]. Catalysed by 4-(hydroxymethyl)benzenesulfonate dehydrogenase (tsaD1, K19629).
  4-Sulfobenzaldehyde => 4-Sulfobenzoate. Reaction R05272: 4-Sulfobenzaldehyde + NAD+ + H2O <=> 4-Sulfobenzoate + NADH + H+ [EC 1.2.1.62]. Catalysed by 4-formylbenzenesulfonate dehydrogenase (tsaC1, K19630).
  4-Sulfobenzoate => 3,4-Dihydroxybenzoate. Reaction R01636: 4-Sulfobenzoate + Oxygen + NADH + H+ <=> 3,4-Dihydroxybenzoate + Sulfite + NAD+ [EC 1.14.12.8]. Enzyme: 4-sulfobenzoate 3,4-dioxygenase.
  Toluene-4-sulfonate => 4-Methylcatechol. Reaction R05294: Toluene-4-sulfonate + Oxygen + NADH + H+ <=> 4-Methylcatechol + Sulfite + NAD+ [EC 1.14.12.14, 1.14.12.-]. Catalysed by 2-aminobenzenesulfonate 2,3-dioxygenase subunit alpha (absAa, K15766); 2-aminobenzenesulfonate 2,3-dioxygenase subunit beta (absAb, K15767).
  4-Methylcatechol => 3-Methyl-cis,cis-hexadienedioate. Reaction R05299: 4-Methylcatechol + Oxygen <=> 3-Methyl-cis,cis-hexadienedioate [EC 1.13.11.1]. Catalysed by catechol 1,2-dioxygenase (catA, K03381).
  3-Methyl-cis,cis-hexadienedioate => 4-Methylmuconolactone. Reaction R05300: 4-Methylmuconolactone <=> 3-Methyl-cis,cis-hexadienedioate [EC 5.5.1.1]. Catalysed by muconate cycloisomerase (catB, K01856).
  Reaction R04510: 4-Methylmuconolactone <=> 3-Methylmuconolactone [EC 5.4.99.14]. Catalysed by 4-carboxymethyl-4-methylbutenolide mutase (mmlI, K29042).
  Reaction R09225: 3-Methylmuconolactone <=> 4-Methyl-3-oxoadipate-enol-lactone [EC 5.3.3.-, 5.5.1.-].
  4-Methyl-3-oxoadipate-enol-lactone => 4-Methyl-3-oxoadipate. Reaction R09226: 4-Methyl-3-oxoadipate-enol-lactone + H2O <=> 4-Methyl-3-oxoadipate [EC 3.1.1.-].
  Reaction R09229: 3-Methyl-cis,cis-hexadienedioate <=> 3-Methylmuconolactone [EC 5.5.1.1]. Catalysed by muconate cycloisomerase (catB, K01856).
  Toluene-4-sulfonate => 4-Cresol. Reaction R07663: Toluene-4-sulfonate + Oxygen <=> 4-Cresol + Sulfate [EC 1.14.13.-].
  2,4-Dichlorotoluene => 4,6-Dichloro-3-methyl-cis-1,2-dihydroxycyclohexa-3,5-diene. Reaction R09201: 2,4-Dichlorotoluene + NADH + Oxygen + H+ <=> 4,6-Dichloro-3-methyl-cis-1,2-dihydroxycyclohexa-3,5-diene + NAD+ [EC 1.14.12.-].
  4,6-Dichloro-3-methyl-cis-1,2-dihydroxycyclohexa-3,5-diene => 4,6-Dichloro-3-methylcatechol. Reaction R09213: 4,6-Dichloro-3-methyl-cis-1,2-dihydroxycyclohexa-3,5-diene + NAD+ <=> 4,6-Dichloro-3-methylcatechol + NADH + H+ [EC 1.3.1.-].
  4,6-Dichloro-3-methylcatechol => 3,5-Dichloro-2-methylmuconate. Reaction R09214: 4,6-Dichloro-3-methylcatechol + Oxygen <=> 3,5-Dichloro-2-methylmuconate [EC 1.13.11.-].
  Reaction R09215: 3,5-Dichloro-2-methylmuconate <=> 3,5-Dichloro-2-methylmuconolactone [EC 5.5.1.7]. Catalysed by chloromuconate cycloisomerase (K01860).
  3,5-Dichloro-2-methylmuconolactone => 3-Chloro-2-methyldienelactone. Reaction R09217: 3,5-Dichloro-2-methylmuconolactone <=> 3-Chloro-2-methyldienelactone + Hydrochloric acid [EC 5.5.1.7]. Catalysed by chloromuconate cycloisomerase (K01860).
  3-Chloro-2-methyldienelactone => 3-Chloro-2-methylmaleylacetate. Reaction R09220: 3-Chloro-2-methyldienelactone + H2O <=> 3-Chloro-2-methylmaleylacetate [EC 3.1.1.45]. Catalysed by carboxymethylenebutenolidase (clcD, K01061). Genes: human CMBL; budding yeast YDL086W; Arabidopsis AT2G32520; E. coli ysgA.
  3,5-Dichloro-2-methylmuconate => 2-Chloro-5-methyl-cis-dienelactone. Reaction R09221: 3,5-Dichloro-2-methylmuconate <=> 2-Chloro-5-methyl-cis-dienelactone + Hydrochloric acid [EC 5.5.1.7]. Catalysed by chloromuconate cycloisomerase (K01860).
  2-Chloro-5-methyl-cis-dienelactone => 2-Chloro-5-methylmaleylacetate. Reaction R09222: 2-Chloro-5-methyl-cis-dienelactone + H2O <=> 2-Chloro-5-methylmaleylacetate [EC 3.1.1.45]. Catalysed by carboxymethylenebutenolidase (clcD, K01061). Genes: human CMBL; budding yeast YDL086W; Arabidopsis AT2G32520; E. coli ysgA.
  2-Chloro-5-methylmaleylacetate => 5-Methylmaleylacetate. Reaction R09223: 2-Chloro-5-methylmaleylacetate + NADH + H+ <=> 5-Methylmaleylacetate + NAD+ + Hydrochloric acid [EC 1.3.1.32]. Catalysed by maleylacetate reductase (K00217).
  5-Methylmaleylacetate => 2-Methyl-3-oxoadipate. Reaction R09224: 5-Methylmaleylacetate + NADH + H+ <=> 2-Methyl-3-oxoadipate + NAD+ [EC 1.3.1.32]. Catalysed by maleylacetate reductase (K00217).
  2,4-Dimethylphenol => 4-Hydroxy-3-methylbenzaldehyde. Reaction R11194: 2,4-Dimethylphenol + 4 Oxidized azurin + H2O <=> 4-Hydroxy-3-methylbenzaldehyde + 4 Reduced azurin + 4 H+ [EC 1.17.9.1]. Catalysed by 4-cresol dehydrogenase (hydroxylating) flavoprotein subunit (pchF, K05797); 4-cresol dehydrogenase (hydroxylating) cytochrome subunit (pchC, K20200).
  4-Hydroxy-3-methylbenzaldehyde => 4-Hydroxy-3-methylbenzoate. Reaction R11195: 4-Hydroxy-3-methylbenzaldehyde + NADP+ + H2O <=> 4-Hydroxy-3-methylbenzoate + NADPH + H+ [EC 1.2.1.96]. Catalysed by 4-hydroxybenzaldehyde dehydrogenase (NADP+) (pchA, K20199).
  Reaction R11196: 4-Hydroxy-3-methylbenzoate <=> 4-Hydroxyisophthalate.
  4-Hydroxyisophthalate => 3,4-Dihydroxybenzoate. Reaction R11197: 4-Hydroxyisophthalate + Oxygen + NADH + H+ <=> 3,4-Dihydroxybenzoate + H2O + NAD+ + CO2 [EC 1.14.13.-]. Catalysed by 4-hydroxyisophthalate hydroxylase (hipH, K20218).
  4-Hydroxyisophthalate => 3,4-Dihydroxybenzoate. Reaction R11198: 4-Hydroxyisophthalate + Oxygen + NADPH + H+ <=> 3,4-Dihydroxybenzoate + H2O + NADP+ + CO2 [EC 1.14.13.-]. Catalysed by 4-hydroxyisophthalate hydroxylase (hipH, K20218).

## Other orthologs on the map
  benzylsuccinate synthase beta subunit (bssB, K29040) [EC 4.1.99.11]
  benzylsuccinate synthase gamma subunit (bssC, K29041) [EC 4.1.99.11]

## Other compounds on the map
  Succinyl-CoA (C00091)

## Modules
  Toluene degradation, anaerobic, toluene => benzoyl-CoA (M00418)
  Benzene/toluene degradation, benzene => catechol / toluene => 3-methylcatechol (M00547)
  Toluene degradation, toluene => benzoate (M00538)

## Related pathways
  Benzoate degradation (map00362)
  Xylene degradation (map00622)

## Cross-references
  GO: 0042203
  UMBBD: tol tol2 tsa dct

## References
  Vardar G and Wood TK. Protein engineering of toluene-o-xylene monooxygenase from Pseudomonas stutzeri OX1 for synthesizing 4-methylresorcinol, methylhydroquinone, and pyrogallol. Appl Environ Microbiol 70:3253-62 (2004) doi:10.1128/AEM.70.6.3253-3262.2004
  Leuthner B and Heider J. Anaerobic toluene catabolism of Thauera aromatica: the bbs operon codes for enzymes of beta oxidation of the intermediate benzylsuccinate. J Bacteriol 182:272-7 (2000) doi:10.1128/JB.182.2.272-277.2000
  Leutwein C and Heider J. Succinyl-CoA:(R)-benzylsuccinate CoA-transferase: an enzyme of the anaerobic toluene catabolic pathway in denitrifying bacteria. J Bacteriol 183:4288-95 (2001) doi:10.1128/JB.183.14.4288-4295.2001
  Kuhner S et al. Substrate-dependent regulation of anaerobic degradation pathways for toluene and ethylbenzene in a denitrifying bacterium, strain EbN1. J Bacteriol 187:1493-503 (2005) doi:10.1128/JB.187.4.1493-1503.2005
  Locher HH et al. 4-Toluene sulfonate methyl-monooxygenase from Comamonas testosteroni T-2: purification and some properties of the oxygenase component. J Bacteriol 173:3741-8 (1991) PMID:2050632
  Junker F et al. Degradative pathways for p-toluenecarboxylate and p-toluenesulfonate and their multicomponent oxygenases in Comamonas testosteroni strains PSB-4 and T-2. Microbiology 142 ( Pt 9):2419-27 (1996) PMID:8828208
  Mampel J et al. The oxygenase component of the 2-aminobenzenesulfonate dioxygenase system from Alcaligenes sp. strain O-1. Microbiology 145 ( Pt 11):3255-64 (1999) doi:10.1099/00221287-145-11-3255
  Junker F et al. Characterization of the p-toluenesulfonate operon tsaMBCD and tsaR in Comamonas testosteroni T-2. J Bacteriol 179:919-27 (1997) PMID:9006050
  PubMed ids linked to this entry: 10589735, 10629170, 11418570, 15184119, 15687214, 2050632, 8828208, 9006050
